# Vortioxetine Predicted Metabolism Pathway new (PW176166)

Organism: Homo sapiens
Category: Metabolic

## Summary
Metabolites of Vortioxetine are predicted with biotransformer.

## Proteins
Cytochrome P450 3A4 (CYP3A4, P08684)

## Compounds and other labels in the diagram
Liver

## References
PMID 35536252